A compound

Properties:
  Formula: C12H24N4S8Se
  Exact mass: 559.8932
  Mol weight: 559.86

Name of this compound: Methyl selenac
KEGG compound C19460
Also called: Tetrakis(dimethyldithiocarbamato)-selenium

Cross-references:
  CAS: 144-34-3
  PubChem: 124490132
  ChEBI: 82494
